Organism: Homo sapiens

Receptors in cell-cell communication lists:
1. DCC (Netrin receptor DCC): listed by CellTalkDB, Cellinker (via LIANA), ConnectomeDB2025, LIANA consensus, NicheNet v2; PMID 29503192
2. LRP6 (Low-density lipoprotein receptor-related protein 6): listed by ConnectomeDB2025; inferred from the human pair; PMID 19857465
3. WNT1 (Proto-oncogene Wnt-1): listed by OmniPath ligrecextra; inhibition
4. WNT10A (Protein Wnt-10a): listed by OmniPath ligrecextra; inhibition
5. WNT10B (Protein Wnt-10b): listed by OmniPath ligrecextra; inhibition
6. WNT16 (Protein Wnt-16): listed by OmniPath ligrecextra; inhibition
7. WNT2 (Protein Wnt-2): listed by OmniPath ligrecextra; inhibition
8. WNT2B (Protein Wnt-2b): listed by OmniPath ligrecextra; inhibition
9. WNT3 (Proto-oncogene Wnt-3): listed by OmniPath ligrecextra; inhibition
10. WNT3A (Protein Wnt-3a): listed by OmniPath ligrecextra; inhibition
11. WNT4 (Protein Wnt-4): listed by OmniPath ligrecextra; inhibition
12. WNT6 (Protein Wnt-6): listed by OmniPath ligrecextra; inhibition
13. WNT7A (Protein Wnt-7a): listed by OmniPath ligrecextra; inhibition
14. WNT7B (Protein Wnt-7b): listed by OmniPath ligrecextra; inhibition
15. WNT8A (Protein Wnt-8a): listed by OmniPath ligrecextra; inhibition
16. WNT8B (Protein Wnt-8b): listed by OmniPath ligrecextra; inhibition
17. WNT9A (Protein Wnt-9a): listed by OmniPath ligrecextra; inhibition
18. WNT9B (Protein Wnt-9b): listed by OmniPath ligrecextra; inhibition

Ligand: DRAXIN
Protein name: Draxin